Reaction: NAD+ + Farnesol <-> NADH + H+ + Farnesal (SABIO-RK)

Arabidopsis thaliana: alcohol dehydrogenase (EC 1.1.1.1).
  - NAD+ + Farnesol => Farnesal + H+ + NADH; recombinant; pH 10, 25 °C; Km(Farnesol) 3e-06 M, concentration(NAD+) 0.0024 M, kcat 2.1 s^-1, kcat/Km(Farnesol) 7e+05 M^-1 s^-1
Arabidopsis thaliana: alcohol dehydrogenase (EC 1.1.1.1), ADH2 (Q96533). Source: Enhanced formaldehyde detoxification by overexpression of glutathione-dependent formaldehyde dehydrogenase from Arabidopsis (PMID 12913179).
  - Farnesol + NAD+ => Farnesal + NADH + H+; recombinant; pH 7.5, 25 °C; kcat 0.1 s^-1, concentration(NAD+) 0.0024 M, Km(Farnesol) 7.7e-06 M, kcat/Km(Farnesol) 1.3e+04 M^-1 s^-1
Homo sapiens: alcohol dehydrogenase (EC 1.1.1.1), ADH5 (P11766). Source: Hydrophobic anion activation of human liver chi chi alcohol dehydrogenase (PMID 2043614).
  - NAD+ + Farnesol => H+ + NADH + Farnesal; tissue liver; cofactor Zn2+; rate law Michaelis-Menten; pH 10, 25 °C; Km(Farnesol) 6e-05 M, concentration(NAD+) 0.00125 M, kcat/Km(Farnesol) 6.167e+04 M^-1 s^-1, kcat 3.667 s^-1